(3S)-linalool biosynthesis

Source: MetaCyc pathway diagram

Identifier: PWY-7141

Processes:
1. IPP + DMAPP <=> diphosphate + geranyl diphosphate
   catalysed by: farnesyl pyrophosphate synthase; E-farnesyl diphosphate synthase; geranyl diphosphate synthase (GPPS.LSU, GPPS.SSU); stellata-2,6,19-triene synthase; Erg20; geranyl diphosphate synthase / myrcene synthase; ω,E,E-farnesyl diphosphate synthase / dimethylallyltranstransferase; geranylpyrophosphate synthase [chloroplast]; GPPS (geranyl pyrophosphate synthase, small subunit, geranyl pyrophosphate synthase, large subunit) (inhibited by zoledronate, risedronate, minodronate, alendronate, pamidronate, herbicide 14A); IdsA (needs or is activated by Mn2+, Mg2+); farnesyl diphosphate synthase; geranylgeranyl diphosphate synthase; geranyl diphosphate synthase; IspA (needs or is activated by Mg2+) (inhibited by iodoacetamide)
2. H2O + geranyl diphosphate => diphosphate + (3S)-linalool
   catalysed by: (3S)-nerolidol synthase / (+)-linalool synthase; (S)-linalool synthase; R-linalool synthase
